BRE1 (E3 ubiquitin-protein ligase BRE1)
Saccharomyces cerevisiae, UbiBrowser, known E3 ligase substrates

E3 family: RING

Substrates (3):
- HTB1 (histone H2B): PMID 22199232
- HTB2 (histone H2B): PMID 22199232
- SWD2 (WD-repeat containing protein SWD2): PMID 22199232
